A KEGG ortholog group

## Pathways
* Two-component system (map02020)

## Functional classification
* KEGG Orthology (KO) > Brite Hierarchies > Protein families: signaling and cellular processes > Two-component system
* Two-component system > Other families > HspS-HspR (hexose phosphates uptake)

This ortholog is two-component system, response regulator HptR.
KEGG ortholog K25213
Symbol: hptR

## Cross-references
* COG: COG4753
* GO: 0000156

## References
* Yang Y et al. Regulatory mechanism of the three-component system HptRSA in glucose-6-phosphate uptake in Staphylococcus aureus. Med Microbiol Immunol 205:241-53 (2016) PMID:26711125
